Endometrial cancer
KEGG network variation map nt06271, Homo sapiens
Category: Disease view; Cancer

Members:
  EGF-EGFR-RAS-ERK signaling pathway (N00001): EGF -> EGFR -> GRB2 -> SOS -> RAS -> RAF -> MEK -> ERK -> CCND1
  Mutation-activated KRAS/NRAS to ERK signaling pathway (N00012): (KRAS*,NRAS*) -> RAF -> MEK -> ERK -> CCND1
  PTEN-PIP3-AKT signaling pathway (N00220): PTEN -| PIP3 -> AKT
  Mutation-inactivated PTEN to PI3K signaling pathway (N00052): PTEN* // PIP3 -> AKT
  Wnt signaling pathway (N00056): WNT -> (FZD+LRP5/6) -> (DVL+FRAT) -| (GSK3B+AXIN+APC) -| CTNNB1 -> TCF/LEF => (MYC,CCND1)
  Mutation-activated CTNNB1 to Wnt signaling pathway (N00058): (GSK3B+AXIN+APC) // CTNNB1* -> TCF/LEF => (BIRC5,MYC,CCND1)
  Mutation-inactivated TP53 to transcription (N00115): TP53* // (CDKN1A,GADD45,BAX,BAK1,DDB2,POLK)

Diseases:
  Endometrial cancer (H00026)

Cross-references:
  PATH: hsa05213
